MNXR176270: N-acetylphosphatidylethanolamine-hydrolysing phospholipase D

Reaction: a 1,2-diacyl-sn-glycerol 3-diphosphate (MNXM733512) + N-Acylethanolamines (MNXM736756) = an N-acyl-1,2-diacyl-sn-glycero-3-phosphoethanolamine (MNXM739009) + H2O (WATER)
Not balanced or not checked.
Compounds:
- a 1,2-diacyl-sn-glycerol 3-diphosphate (MNXM733512; chebi:59996), C5H5O11P2*2, charge -3, SMILES [*]C(=O)OC[C@H](COP(=O)([O-])OP(=O)([O-])[O-])OC([*])=O
- N-Acylethanolamines (MNXM736756; seedM:cpd27580), C3H6NO2*, charge 0, SMILES [*]C(=O)NCCO
- an N-acyl-1,2-diacyl-sn-glycero-3-phosphoethanolamine (MNXM739009; chebi:62537), C8H10NO9P*3, charge -1, SMILES [*]C(=O)NCCOP(=O)([O-])OC[C@@H](COC([*])=O)OC([*])=O
- H2O (WATER; mnx:WATER), H2O, charge 0, SMILES [H]O[H]
EC numbers: 3.1.4.54 (N-acetylphosphatidylethanolamine-hydrolyzing phospholipase D)

The same reaction in each source database:
- ModelSEED rxn22399 (N-acetylphosphatidylethanolamine-hydrolysing phospholipase D; N-acetylphosphatidylethanolamine phosphatidohydrolase; N-acyl phosphatidylethanolamine phospholipase D; NAPE-PLD; NAPE-hydrolyzing phospholipase D; RXN-12116.c; anandamide-generating phospholipase D): H2O + N-Acylphosphatidylethanolamines = DIACYLGLYCEROL-PYROPHOSPHATE + N-Acylethanolamines
